Organism: Macrococcoides caseolyticum (strain JCSC5402) (Macrococcus caseolyticus)

Member: S-adenosylmethionine:tRNA ribosyltransferase-isomerase, gene queA (MCCL_1278), UniProt B9E717, EC 2.4.99.17
  7-aminomethyl-7-carbaguanosine(34) in tRNA + S-adenosyl-L-methionine = epoxyqueuosine(34) in tRNA + adenine + L-methionine + 2 H(+) [RHEA:32155]
  Location: Cytoplasm
  Evidence for the pathway: by sequence model
Member: NADPH-dependent 7-cyano-7-deazaguanine reductase, gene queF (MCCL_0480), UniProt B9EAC6, EC 1.7.1.13
  7-aminomethyl-7-carbaguanine + 2 NADP(+) = 7-cyano-7-carbaguanine + 2 NADPH + 3 H(+) [RHEA:13409]
  Location: Cytoplasm
  Evidence for the pathway: by sequence model
Member: Queuine tRNA-ribosyltransferase, gene tgt (MCCL_1277), UniProt B9E716, EC 2.4.2.29
  7-aminomethyl-7-carbaguanine + guanosine(34) in tRNA = 7-aminomethyl-7-carbaguanosine(34) in tRNA + guanine [RHEA:24104]
  Cofactors: Zn(2+)
  Evidence for the pathway: by sequence model

Pathway: tRNA-queuosine biosynthesis (trna modification) in Macrococcoides caseolyticum (strain JCSC5402) (Macrococcus caseolyticus).
